# LtbR regulon

Organism: Streptomyces griseus subsp. griseus NBRC 13350
Source: RegPrecise 3
Regulator type: Transcription factor
Regulation mode: repressor
Size: 3 genes in 2 operons
Method: comparative genomics reconstruction; positions are relative to the first gene's start codon

Regulated operons:
- ltbR. Site: CGTTTCACAGAGTGAGACG at -32 (score 6.8). Genes: ltbR (SGR_1930): Leucine and tryptophan biosynthesis transcriptional regulator LtbR, IclR family.
- leuC-leuD. Site: CGTCTCACTCTGTGAAACG at -161 (score 6.8). Genes: leuC (SGR_1929): 3-isopropylmalate dehydratase large subunit (EC 4.2.1.33); leuD (SGR_1928): 3-isopropylmalate dehydratase small subunit (EC 4.2.1.33).

Biological process: Leucine biosynthesis
Regulator family: IclR
Regulator locus tag: SGR_1930
Regulog: LtbR - Streptomycetaceae
